Molecular consequences of mitochondria dysfunction in cartilage for skeletal aging processes
Metabolic rewiring caused by mitochondrial dysfunction promotes mTORC1-dependent skeletal aging. Kristina Bubb, et al. Sci Adv. 2025 Apr 18;11(16). PMC12007575, F9

The reverse TCA cycle is activated to replenish carbon loss due to dysfunctional electron transport chain (ETC) in CreTW cartilage and increases amino acid levels to activate the mTORC1 signaling pathway. mTORC1 hyperactivation disturbs organelle and ECM organization associated with age-related chondrocyte death and premature cartilage degeneration
